# (1S)-hydroxy-(2S)-glutathionyl-1,2-dihydronaphthalene glutathione-lyase (epoxide-forming)
KEGG reaction R07004

Equation:
(1S,2R)-Naphthalene 1,2-oxide + Glutathione <=> (1S)-Hydroxy-(2S)-glutathionyl-1,2-dihydronaphthalene

Compounds:
* Glutathione (C00051, C10H17N3O6S)
* (1S,2R)-Naphthalene 1,2-oxide (C14787, C10H8O)
* (1S)-Hydroxy-(2S)-glutathionyl-1,2-dihydronaphthalene (C14792, C20H25N3O7S)

Substrate-product pairs:
* Glutathione / (1S)-Hydroxy-(2S)-glutathionyl-1,2-dihydronaphthalene (RC01704)
* (1S,2R)-Naphthalene 1,2-oxide / (1S)-Hydroxy-(2S)-glutathionyl-1,2-dihydronaphthalene (RC01758)

Pathways:
* Metabolism of xenobiotics by cytochrome P450 (map00980)

Enzymes:
* glutathione transferase (EC 2.5.1.18)

Orthologs:
* glutathione S-transferase (GST, gst, K00799): human GSTO2, GSTA5, GSTT4, GSTA1, GSTA2, GSTA3, GSTA4, GSTM1, GSTM2, GSTM3, GSTM4, GSTM5, GSTP1, GSTT1, GSTT2, MGST1, MGST2, MGST3, GSTT2B, GSTO1; budding yeast GTT1, URE2; Arabidopsis GSTF7, GSTF6, GSTF5, GSTF4, GSTU18, ERD9, GSTU24, GSTU25, GSTU26, GSTU13, GSTU14, GSTF14, GSTU28, GSTU15, GSTU16, AT1G65820, GSTU12, GSTU11, GSTU10, GSTU23, GSTU22, GSTU21, GSTU20, GSTU19, GSTF3, GSTU7, GSTU6, GSTU5, GSTU4, GSTU3, GSTU2, GSTU1, GSTF9, GSTF10, GSTF8, GSTF11, GSTU8, GSTU27, GSTL2, ATGSTF13, GSTF2, GSTL1, GSTL3, GSTF12, GSTT1, GSTT3, GSTT2, GSTU9; E. coli gstB, gstA, yfcF
* prostaglandin-H2 D-isomerase / glutathione transferase (HPGDS, K04097): human HPGDS
* glutathione S-transferase kappa 1 (GSTK1, K13299): human GSTK1
* glutathione S-transferase P (GSTP, K23790): human GSTP1

Comment:
* glutathione S-transferase
